Ingenuity Pathway Analysis of genes negatively regulated by unliganded GR
Expression microarray identifies the unliganded glucocorticoid receptor as a regulator of gene expression in mammary epithelial cells. Heather D Ritter, et al. BMC Cancer. 2014;14:275-275. PMC4021255, F3

Ingenuity Pathway Analysis of genes negatively regulated by unliganded GR. IPA identified this hub as the top signaling network among candidate genes upregulated in EPH-4 shGR-19 compared to EV-50 (IPA network score = 41) i.e. negatively regulated by unliganded GR. This network was associated with cardiovascular system development and function, cellular movement, and organismal development. Solid lines indicate a physical interaction between molecules. A solid line with an arrow indicates that one factor acts on the other, while a solid line with a perpendicular bar at the end denotes that one factor inhibits the other. Dotted lines indicate an indirect cellular interaction between factors. Shaded molecules represent candidate genes revealed to be upregulated between EPH-4 EV-50 and shGR-19 in our microarray analysis, while white molecules represent factors imputed from the Ingenuity Knowledge Base. The different shapes of the molecules represent their different functional activities: square, cytokine; circle, other; triangle, kinase/phosphatase; rectangle, G protein coupled receptor; oval, transcription regulator; diamond, enzyme. A full explanation of IPA annotation can be found at http://www.springerimages.com/Images/LifeSciences/1-10.1007_s12014-010-9053-0-2.

Text mining of the figure suggests these Homo sapiens genes: OGN, SMPD2, THRA, AIP, CXCL12, TWIST2, C1QTNF2, EFNA1, MMP11, PHLDB1, ST6GAL1, BCL2L1, SERPINE1, SERPINH1, ITGB6, DUSP6, SULF2, SPARC, PLCL1
